5-amino-7-(cyclohexylamino)-1-ethyl-6-fluoro-4-oxo-1,4-dihydroquinoline-3-carboxylic acid
Rattus norvegicus, Comparative Toxicogenomics Database, MeSH C553926

5-amino-7-(cyclohexylamino)-1-ethyl-6-fluoro-4-oxo-1,4-dihydroquinoline-3-carboxylic acid results in decreased expression of mRNA:
- Bcl2l11 (PMID 32075913)

5-amino-7-(cyclohexylamino)-1-ethyl-6-fluoro-4-oxo-1,4-dihydroquinoline-3-carboxylic acid results in decreased expression of protein:
- Bcl2l11 (PMID 32075913)

Interactions in context:
- 5-amino-7-(cyclohexylamino)-1-ethyl-6-fluoro-4-oxo-1,4-dihydroquinoline-3-carboxylic acid inhibits the reaction [Doxorubicin results in increased expression of BCL2L11 mRNA] (PMID 32075913)
- 5-amino-7-(cyclohexylamino)-1-ethyl-6-fluoro-4-oxo-1,4-dihydroquinoline-3-carboxylic acid inhibits the reaction [Doxorubicin results in increased cleavage of CASP3 protein] (PMID 32075913)
- 5-amino-7-(cyclohexylamino)-1-ethyl-6-fluoro-4-oxo-1,4-dihydroquinoline-3-carboxylic acid inhibits the reaction [Doxorubicin results in increased phosphorylation of FOXO1 protein] (PMID 32075913)
- 5-amino-7-(cyclohexylamino)-1-ethyl-6-fluoro-4-oxo-1,4-dihydroquinoline-3-carboxylic acid inhibits the reaction [Doxorubicin results in increased cleavage of PARP1 protein] (PMID 32075913)
- 5-amino-7-(cyclohexylamino)-1-ethyl-6-fluoro-4-oxo-1,4-dihydroquinoline-3-carboxylic acid inhibits the reaction [Doxorubicin results in increased expression of TRIM63 protein] (PMID 32075913)

Effects on cell and tissue processes:
- 5-amino-7-(cyclohexylamino)-1-ethyl-6-fluoro-4-oxo-1,4-dihydroquinoline-3-carboxylic acid inhibits the reaction [Doxorubicin results in increased apoptotic DNA fragmentation], in Myocytes, Cardiac, Cells, Cultured (PMID 32075913)
- 5-amino-7-(cyclohexylamino)-1-ethyl-6-fluoro-4-oxo-1,4-dihydroquinoline-3-carboxylic acid inhibits the reaction [Doxorubicin results in increased mitochondrial depolarization], in Myocytes, Cardiac, Cells, Cultured, Mitochondrial Membranes (PMID 32075913)
